Clip1 (CAP-GLY domain containing linker protein 1)
Rattus norvegicus, PhosphoSitePlus regulatory sites

Protein type: Cytoskeletal
UniProt: Q9JK25

Modified sites with a known effect (6):
- T286 phosphorylation: KIGFPSTtPAKAKAA | function: intracellular localization | process: cell cycle regulation | note: essential for G2/M transition and cell cycle progression | PMID 19687009
- S309 phosphorylation: TPASLKRsPSASSLS | function: molecular association, regulation; protein conformation | protein binding: TUBA1C (disrupted) | PMID 20519438
- S311 phosphorylation: ASLKRSPsASSLSSM | function: molecular association, regulation; protein conformation | protein binding: TUBA1C (disrupted) | PMID 20519438
- S313 phosphorylation: LKRSPSAsSLSSMSS | function: molecular association, regulation | protein binding: TUBA1C (disrupted) | PMID 20519438
- S319 phosphorylation: ASSLSSMsSVASSVS | function: molecular association, regulation; protein conformation | protein binding: TUBA1C (disrupted) | PMID 20519438
- S1246 phosphorylation: EDPNSYDsDDQEKQS | function: molecular association, regulation | protein binding: dynactin 1 (induced) | PMID 20664522
